disodium hexachloroplatinate
Mus musculus, Comparative Toxicogenomics Database, MeSH C038762

Disodium hexachloroplatinate results in increased expression of protein:
- Il2, Il4, Il4ra (PMID 22381623)
